Relations of Homo sapiens FAH in Comparative Toxicogenomics Database, through Pathway Commons
This database curates links between chemicals and genes. Its gene-to-gene pairs are inferred by rule, often only because both genes are linked to the same chemical, so the cited papers may not show a direct effect.

FAH has its expression controlled by BMP4 [PMID 34480604]; EGF [PMID 34480604]; FGF1 [PMID 34480604]; FGF2 [PMID 34480604]; FGF9 [PMID 34480604]; HGF [PMID 34480604]; INHBA [PMID 34480604]; INS [PMID 28628672]; NOG [PMID 27188386]; PPARA [PMID 19710929]; TP53 [PMID 15016801]; WNT3A [PMID 34480604].
FAH is affected by 2,3,7,8-tetrachlorodibenzodioxine [PMID 20106945, 21632981, 33387578]; 3-isobutyl-1-methyl-7H-xanthine [PMID 28628672]; 4,4'-sulfonyldiphenol [PMID 34186270]; 5-fluorouracil; Bisphenol B [PMID 34186270]; CGP 52608 [PMID 28238834]; CHIR 99021 [PMID 34480604]; L-ascorbic acid [PMID 34480604]; L-ascorbic acid 2-phosphate [PMID 34480604]; N-nitrosodimethylamine [PMID 17547211]; Nicotine [PMID 23825647]; Resveratrol [PMID 23895425]; XAV939 [PMID 34480604]; acrolein [PMID 32699268]; aflatoxin B1 [PMID 20106945, 27153756, 30157460]; all-trans-retinoic acid [PMID 33167477]; alpha-pinene [PMID 32699268]; arotinoid acid [PMID 34480604]; benzo[a]pyrene [PMID 19770486, 20106945, 21632981, 24464499, 26001963, 30453624 and 1 more]; benzo[e]pyrene [PMID 30157460]; benzoates [PMID 29472718]; bisphenol A [PMID 28628672, 32145629, 34186270, 35999755]; bisphenol F [PMID 34186270]; butyric acid [PMID 23895425]; cadmium atom [PMID 35301059].
FAH is affected by cadmium dichloride [PMID 24527689]; cisplatin [PMID 27392435]; cortisol [PMID 34480604]; coumestrol [PMID 19167446]; cyclosporin A [PMID 19770486, 20106945, 22147139, 23830897, 27989131]; dexamethasone [PMID 28628672]; diethyl maleate [PMID 34480604]; dorsomorphin [PMID 27188386]; ethylisopropylamiloride [PMID 23895425]; fenofibrate [PMID 25572481]; indometacin [PMID 28628672]; ivermectin [PMID 32959892]; methapyrilene [PMID 30157460]; methylmercury chloride [PMID 27188386]; mifepristone [PMID 17584828]; ozone [PMID 32699268]; paracetamol [PMID 29067470, 33387578]; perfluorobutanesulfonic acid [PMID 33772556]; perfluorooctane-1-sulfonic acid [PMID 27153767, 33772556]; perfluorooctanoic acid [PMID 33772556]; pirinixic acid [PMID 19710929]; quercetin [PMID 21632981]; sodium dodecyl sulfate [PMID 31734321]; temozolomide [PMID 31758290]; tetrahydropalmatine [PMID 20109541].
FAH is affected by thimerosal [PMID 27188386]; trichostatin A [PMID 24935251]; triclosan [PMID 30510588]; tris(2-butoxyethyl) phosphate [PMID 29024780]; urethane [PMID 28818685]; valproic acid [PMID 15901671, 19101580, 23179753, 23665938, 24383497, 24935251 and 6 more]; volatile organic compound [PMID 32699268]; vorinostat [PMID 20543569].
FAH is in a complex with RORA.